An enzyme

[Reaction]
3,4-dihydroxy-trans-cinnamate + O2 = 3-(2-carboxyethenyl)-cis,cis-muconate

[Reactions in KEGG]
Caffeate + Oxygen <=> 3-(2-Carboxyethenyl)-cis,cis-muconate (R03365)

[Substrates]
3,4-dihydroxy-trans-cinnamate; O2

[Products]
3-(2-carboxyethenyl)-cis,cis-muconate

[Pathways]
Phenylpropanoid biosynthesis (map00940)

Name of this enzyme: caffeate 3,4-dioxygenase
EC 1.13.11.22
Class: Oxidoreductases > Acting on single donors with incorporation of molecular oxygen (oxygenases) > With incorporation of two atoms of oxygen
Systematic name: 3,4-dihydroxy-trans-cinnamate:oxygen 3,4-oxidoreductase (ring-opening)
Also called: 3,4-dihydroxy-trans-cinnamate:oxygen 3,4-oxidoreductase (decyclizing)

[History]
EC 1.13.11.22 created 1972

[References]
Seidman MM et al. Influence of side-chain substituents on the position of cleavage of the benzene ring by Pseudomonas fluorescens. J Bacteriol 97:1192-7 (1969) PMID:5776526
